Phytomelatonin receptor 1-mediated signaling in plant growth and stress response
The role of phytomelatonin receptor 1-mediated signaling in plant growth and stress response. Dawood Khan, et al. Front Plant Sci. 2023;14:1142753. PMC10036441, F3

Cartoon illustration of the activity of phytomelatonin and the PMTR1-mediated signaling pathways under different stress conditions. High salinity results in the inhibition of photosynthesis, accumulation of reactive oxygen species (ROS), and the disruption of redox homeostasis, all of which were alleviated by phytomelatonin treatment. Under salt stress conditions, phytomelatonin is perceived by its PMTR1 receptor, which induces the expression of genes encoding SOS, InsP3, InsP6, MPK3, and MPK6, as well as the expression of other transcription factors, leading to the release of Na+ and Ca2+ and enhancing the plant responses to salt stress. Under osmotic conditions, the plant stress signaling hormone abscisic acid (ABA) is accumulated and binds to its receptor PYR/PYL/RCAR, which may, in turn, activate SnRK2s. The activated SnRK2s regulates the expression of ABA-responsive genes through ABA-responsive element (ABRE) binding protein/ABRE binding factor (AREB/ABF) transcription factors. Phytomelatonin likely regulates plant adaptation to osmotic stress through interactions with PP2C by using PMTR1 to activate ABA-dependent signaling pathways. Phytomelatonin can also induce stomatal closure to prevent water loss and enhance plants’ tolerance to osmotic stress. Upon pathogen infection, the PMTR1-mediated activation of MKK4/5 and the subsequent phosphorylation of MPK3/6 can result in the upregulation of genes encoding the salicylic acid (SA) pathway, which contribute to pathogen resistance. Phytomelatonin may also trigger the translocation of NPR1 from the cytosol to the nucleus, where it activates the expression of defense genes. Phytomelatonin can also mediate NADPH-dependent H2O2 production to close the stomata, thereby restricting pathogen infection. Upon darkness exposure, the expression of GWD, a gene responsible for starch degradation, and the accumulation of the GWD protein are induced, which promotes starch degradation. Phytomelatonin can inhibit leaf senescence by inducing the expression of miR170, which targets GWD for degradation. In dark conditions, the phytomelatonin signals can also be perceived by PMTR1 to initiate unknown downstream signaling to inhibit leaf senescence. PP2C can interact with and dephosphorylate PMTR1 to fine-tune phytomelatonin signaling. However, it can also interact with MeRAV1, MeRAV2, and MeWRKY20 to inhibit the transcriptional activation of MeRAV1/2 and MeWRKY20 on the phytomelatonin biosynthetic genes.
